Biomolecular effects of skipjack tuna bone-derived biocalcium on mouse dexamethasone-treated C2C12 myotubes
Skipjack tuna bone derived biocalcium ameliorates C2C12 myotube atrophy through microRNA29b regulation. Sompot Jantarawong, et al. Sci Rep. 2026;16(NA). PMC12972369, F6

Biomolecular effects of skipjack tuna bone-derived biocalcium on mouse dexamethasone-treated C2C12 myotubes. Circle labeled with “P” denotes the phosphate group. Black arrows indicate the sequences of the corresponding signaling pathway. Green up and red down arrows denote the upregulation and downregulation of the corresponding molecules, respectively, supported by this study. Question marks (?) indicate that further research is warranted. FoxO3a: forkhead box O3a, IκBα: IκB inhibitor α, IKK IκB kinase, IL-1β: interleukin-1β, IL-6: interleukin-6, MAPK: mitogen-activated protein kinase, miR29b: microRNA29b, mTOR/MTOR: mammalian target of rapamycin, MuRF: muscle ring finger 1, MyoD: myoblast determination protein, NEMO: NF-κB essential modulator, NF-κB: nuclear factor kappa-light-chain-enhancer of activated B cells, NO: nitric oxide, pre-miR29b: precursor-microRNA29b, pri-miR29b: primary microRNA29b, TNF-α: tumor necrosis factor α
